EC 5.6.1.6: channel-conductance-controlling ATPase (BRENDA) (part 7 of 7)

Protein in Ovis aries: CFTR (Q00555) [Cai 2015]
Substrates and products in Ovis aries: ATP gates ovine CFTR with greater affinity and efficacy than human CFTR [Cai 2015]
Metals and ions in Ovis aries: Mg2+ (required) [Cai 2015]
Inhibitors (-) in Ovis aries: glibenclamide (an open-channel blocker) [Cai 2015]
Function in Ovis aries: malfunction (malfunction of the cystic fibrosis transmembrane conductance regulator, a gated pathway for chloride movement, causes the common life-shortening genetic disease cystic fibrosis, development of a sheep model of cystic fibrosis. The most common mutation involved in cystic fibrosis, F508del, has reduced impact on sheep CFTR function) [Cai 2015]; the sheep enzyme is noticeably more active than human enzyme, while the most common mutation involved in cystic fibrosis, F508del, has reduced impact on sheep CFTR function, single-channel behaviour analysis, phenotype comparison, ATP gates ovine CFTR with greater affinity and efficacy than human CFTR. Three-dimensional enzyme modeling, overview [Cai 2015]; physiological function (ovine enzyme is a Cl- channel with enhanced conductance and ATP-dependent gating. The enzyme forms a weakly inwardly rectifying Cl- channel regulated by PKA-dependent phosphorylation, inhibited by the open-channel blocker glibenclamide. The enzyme plays a pivotal role in transepithelial ion transport) [Cai 2015]
Source tissue in Ovis aries: epithelium (the enzyme is located predominantly in the apical membrane of epithelia lining ducts and tubes throughout the body) [Cai 2015]
Variants in Ovis aries: the most common mutation involved in cystic fibrosis, F508del, has reduced impact on sheep CFTR function, single-channel behaviour analysis, phenotype, overview. Phylogenetic analysis of CFTR structure and function demonstrates that subtle changes in structure have pronounced effects on channel function and the consequences of the cystic fibrosis mutation F508del [Cai 2015]
pH optimum in Ovis aries: 7.3 (assay at) [Cai 2015]
Temperature optimum in Ovis aries: 37 °C (assay at) [Cai 2015]
Cloning in Ovis aries: phylogenetic analysis, recombinant expression of wild-type and mutant enzymes in CHO-K1 and HEK-293 cells [Cai 2015]
Names used in Ovis aries: CFTR [Cai 2015]; cystic fibrosis transmembrane conductance regulator [Cai 2015]

Protein in Oryctolagus cuniculus: studied in [Van Kuijck 1996]
Natural substrates and products in Oryctolagus cuniculus: ATP + H2O + closed Cl- channel -> ADP + phosphate + open Cl- channel (EBCR is involved in hormone-regulated chloride reabsorption) [Van Kuijck 1996]
Substrates and products in Oryctolagus cuniculus: ATP + H2O + closed Cl- channel -> ADP + phosphate + open Cl- channel (chloride channel) [Van Kuijck 1996]
Activators (+) in Oryctolagus cuniculus: cAMP (activates) [Van Kuijck 1996]
Inhibitors (-) in Oryctolagus cuniculus: 5-nitro-2-(3-phenylpropylamine)benzoic acid [Van Kuijck 1996]; niflumic acid [Van Kuijck 1996]
Source tissue in Oryctolagus cuniculus: epithelium [Van Kuijck 1996]; kidney (basolateral localization mainly in the thick ascending limb of Henleยs loop, distal convoluted tubules and to a lesser extent connecting tubules) [Van Kuijck 1996]; liver [Van Kuijck 1996]; small intestine [Van Kuijck 1996]
Cloning in Oryctolagus cuniculus: expression in Xenopus oocytes [Van Kuijck 1996]
Names used in Oryctolagus cuniculus: EBCR [Van Kuijck 1996]; epithelial basolateral chloride conductance regulator [Van Kuijck 1996]

Protein in Danio rerio: cftr (Q1LX78) [Zhang 2017]; studied in [Zhang 2018]
Natural substrates and products in Danio rerio: ATP + H2O + closed Cl- channel -> ADP + phosphate + open Cl- channel [Zhang 2017, Zhang 2018]
Post-translational modification in Danio rerio: phosphoprotein (phosphorylation of the enzyme leads to structural transitions that promote channel widening while ahead of extracellular gate opening) [Zhang 2017]; phosphoprotein (the enzyme is activated by protein kinase A-dependent phosphorylation) [Zhang 2018]
Variants in Danio rerio: E1372Q (the mutation abolishes ATP hydrolysis and slows the pore-closing rate by about 1000fold as compared to the wild type enzyme) [Zhang 2017]; E1372Q (the mutation abolishes the ATPase activity of the enzyme) [Zhang 2018]
Cloning in Danio rerio: expressed in HEK-293S cells [Zhang 2017]; expressed in CHO cells [Zhang 2018]
Purification in Danio rerio: GFP nanobody-coupled resin column chromatography [Zhang 2017]
Names used in Danio rerio: CFTR [Zhang 2017, Zhang 2018]; cystic fibrosis transmembrane conductance regulator [Zhang 2017, Zhang 2018]

Protein in Xenopus sp.: studied in [Sheppard 1999, Price 1996]
Substrates and products in Xenopus sp.: ATP + H2O + closed Cl- channel -> ADP + phosphate + open Cl- channel (chloride channel) [Sheppard 1999, Price 1996]; ATP + H2O + closed Cl- channel -> ADP + phosphate + open Cl- channel (anion permeability sequence: Br- = I-, Cl-) [Price 1996]; ATP + H2O + closed Cl- channel -> ADP + phosphate + open Cl- channel (sequence differences in the first membrane-spanning domains in human and Xenopus sp. are responsible for the differences in the permeation properties of human and Xenopus CFTR, the first extracellular loop influences channel gating) [Price 1996]; ATP + H2O + closed Cl- channel -> ADP + phosphate + open Cl- channel (anion permeability sequence: Br- = Cl-, I-) [Price 1996]
Activators (+) in Xenopus sp.: cAMP (activates) [Price 1996]
Localisation in Xenopus sp.: membrane [Sheppard 1999, Price 1996]
Source tissue in Xenopus sp.: epithelium [Sheppard 1999, Price 1996]
Subunits in Xenopus sp.: sequence differences in the first membrane-spanning domains in human and Xenopus sp. are responsible for the differences in the permeation properties of human and Xenopus CFTR, the first extracellular loop influences channel gating [Price 1996]
Cloning in Xenopus sp.: expression in HeLa cells [Price 1996]

Protein in Squalus acanthias: studied in [Ratner 2006]
Activators (+) in Squalus acanthias: 3-isobutyl-1-methylxanthine [Ratner 2006]; forskolin [Ratner 2006]
Inhibitors (-) in Squalus acanthias: HgCl2 (dose-dependent inhibition of forskolin/3-isobutyl-1-methylxanthine-stimulated chloride secretion, inhibition is maximal when HgCl2 is added before stimulation with forskolin/3-isobutyl-1-methylxanthine, dithiothrietol and glutathione completely prevent inhibition of chloride secretion, inhibits chloride secretion by interacting with the apical membrane) [Ratner 2006]
Localisation in Squalus acanthias: membrane (apical side) [Ratner 2006]
Source tissue in Squalus acanthias: epithelial cell [Ratner 2006]; rectal gland [Ratner 2006]
Cloning in Squalus acanthias: expression in Xenopus oocytes [Ratner 2006]
Names used in Squalus acanthias: CFTR [Ratner 2006]; cystic fibrosis transmembrane conductance regulator [Ratner 2006]

Protein in Gallus gallus: CFTR (A0M8U4) [Fay 2018]
Natural substrates and products in Gallus gallus: ATP + H2O + closed Cl- channel -> ADP + phosphate + open Cl- channel [Fay 2018]
Function in Gallus gallus: physiological function (the enzyme is crucial to epithelial salt and water homeostasis) [Fay 2018]
Post-translational modification in Gallus gallus: phosphoprotein [Fay 2018]
Crystal structure in Gallus gallus: inactive and active states of a thermally stabilized enzyme, cryo-electron microscopy [Fay 2018]
Cloning in Gallus gallus: expressed in baby hamster kidney cells [Fay 2018]
Purification in Gallus gallus: Co-Talon resin column chromatography [Fay 2018]
Names used in Gallus gallus: ABCC7 [Fay 2018]; CFTR [Fay 2018]; cystic fibrosis transmembrane conductance regulator [Fay 2018]

Protein in Cavia porcellus: studied in [Goodstadt 2006]
Activators (+) in Cavia porcellus: 17beta-estradiol (potentiates the isoprenaline-induced chloride current, can also potentiate the chloride current if conjugated to bovine serum albumin, has no effect in the absence of isoprenaline, potentiation is partially blocked by NO synthase inhibition) [Goodstadt 2006]; isoprenaline (induces the chloride current) [Goodstadt 2006]
Source tissue in Cavia porcellus: heart [Goodstadt 2006]; myocyte [Goodstadt 2006]; ventriculus [Goodstadt 2006]
Names used in Cavia porcellus: CFTR [Goodstadt 2006]; cystic fibrosis transmembrane conductance regulator [Goodstadt 2006]

Protein in Anguilla japonica: studied in [Tse 2006]
Source tissue in Anguilla japonica: gill (apical pits of seawater chloride cells) [Tse 2006]; almost undetectable in freshwater gill cell samples [Tse 2006]
Names used in Anguilla japonica: CFTR [Tse 2006]; cystic fibrosis transmembrane regulator [Tse 2006]

Protein in shark: studied in [Sheppard 1999]
Substrates and products in shark: ATP + H2O + closed Cl- channel -> ADP + phosphate + open Cl- channel (chloride channel) [Sheppard 1999]

Protein in Mus musculus C57BL/6: Cftr (P26361) [Ruan 2012]

References:
[Sheppard 1999] Sheppard, D.N.; Welsh, M.J. Structure and function of the CFTR chloride channel (1999), Physiol. Rev., 79, S23-45.
[Price 1996] Price, M.P.; Ishihara, H.; Sheppard, D.N.; Welsh, M.J. Function of Xenopus cystic fibrosis transmembrane conductance regulator (CFTR) Cl- channels and use of human-Xenopus chimeras to investigate the pore properties of CFTR (1996), J. Biol. Chem., 271, 25184-25191.
[Van Kuijck 1996] Van Kuijck, M.A.; van Aubel, R.A.M.H.; Busch, A.E.; Lang, F.; Russell, F.G.M.; Bindels, R.J.M.; van Os, C.H.; Deen, P.M.T. Molecular cloning and expression of a cyclic AMP-activated chloride conductance regulator: a novel ATP binding cassette transporter (1996), Proc. Natl. Acad. Sci. USA, 93, 5401-5406.
[Tse 2006] Tse, W.K.; Au, D.W.; Wong, C.K. Characterization of ion channel and transporter mRNA expressions in isolated gill chloride and pavement cells of seawater acclimating eels (2006), Biochem. Biophys. Res. Commun., 346, 1181-1190.
[Ratner 2006] Ratner, M.A.; Decker, S.E.; Aller, S.G.; Weber, G.; Forrest, J.N. Mercury toxicity in the shark (Squalus acanthias) rectal gland: apical CFTR chloride channels are inhibited by mercuric chloride (2006), J. Exp. Zool. A, 305, 259-267.
[Goodstadt 2006] Goodstadt, L.; Powell, T.; Figtree, G.A. 17beta-estradiol potentiates the cardiac cystic fibrosis transmembrane conductance regulator chloride current in guinea-pig ventricular myocytes (2006), J. Physiol. Sci., 56, 29-37.
[Ruan 2012] Ruan, Y.C.; Shum, W.W.; Belleannee, C.; Da Silva, N.; Breton, S. ATP secretion in the male reproductive tract: essential role of CFTR (2012), J. Physiol., 590, 4209-4222.
[Cai 2015] Cai, Z.; Palmai-Pallag, T.; Khuituan, P.; Mutolo, M.J.; Boinot, C.; Liu, B.; Scott-Ward, T.S.; Callebaut, I.; Harris, A.; Sheppard, D.N. Impact of the F508del mutation on ovine CFTR, a Cl- channel with enhanced conductance and ATP-dependent gating (2015), J. Physiol., 593, 2427-2446.
[Fay 2018] Fay, J.F.; Aleksandrov, L.A.; Jensen, T.J.; Cui, L.L.; Kousouros, J.N.; He, L.; Aleksandrov, A.A.; Gingerich, D.S.; Riordan, J.R.; Chen, J.Z. Cryo-EM Visualization of an active high open probability CFTR anion channel (2018), Biochemistry, 57, 6234-6246 .
[Zhang 2017] Zhang, Z.; Liu, F.; Chen, J. Conformational changes of CFTR upon phosphorylation and ATP binding (2017), Cell, 170, 483-491.e8 .
[Zhang 2018] Zhang, J.; Yu, Y.C.; Yeh, J.T.; Hwang, T.C. Functional characterization reveals that zebrafish CFTR prefers to occupy closed channel conformations (2018), PLoS ONE, 13, e0209862 .